Proposed regulatory mechanism of insulin expression by the Wnt/Beta-catenin/NeuroD1 pathway in the hypothalamus
Wnt3a upregulates brain-derived insulin by increasing NeuroD1 via Wnt/β-catenin signaling in the hypothalamus. Jaemeun Lee, et al. Mol Brain. 2016;9:24. PMC4782570, Fig. 7

The proposed regulatory mechanism of insulin expression by the Wnt/β-catenin/NeuroD1 pathway in the hypothalamus. Wnt3a might bind to LRP and Frizzed receptor to activate the canonical Wnt pathway. GSK3 phosphorylates β-catenin and induces its degradation; Wnt3a inhibits GSK3, leading to β-catenin accumulation. Accumulated β-catenin translocates into the nucleus and enhances the expression of NeuroD1 with TCF. Up-regulated NeuroD1 also translocates into the nucleus, where it induces the production of insulin

Text mining of the figure suggests these Homo sapiens genes: WNT3A, CTNNB1, NEUROD1
